Organism: Erwinia amylovora ATCC 49946
Source: RegPrecise 3
Regulator type: Transcription factor
Size: 1 genes in 1 operons
Method: comparative genomics reconstruction; positions are relative to the first gene's start codon

Regulated operons:
Operon PF10777
  Site: CACTGTTATAGCTTA-(9)-AACTGTGTCTGCTGT at -97 (score 7.9)
  PF10777 (EAM_2946): Extracytoplasmic function sigma factor YlaC

Regulon: YdcR regulon
Regulator family: GntR/MocR
Regulator locus tag: EAM_2947
Regulog: YdcR - Enterobacteriales
